DIMBOA-glucoside
KEGG compound C04831
Also called: 2,4-Dihydroxy-7-methoxy-2H-1,4-benzoxazin-3(4H)-one 2-D-glucoside; 2,4-Dihydroxy-7-methoxy-1,4-benzoxazin-3-one glucoside; (2R)-4-Hydroxy-7-methoxy-3-oxo-3,4-dihydro-2H-1,4-benzoxazin-2-yl beta-D-glucopyranoside

Properties
  Formula: C15H19NO10
  Exact mass: 373.1009
  Mol weight: 373.31

Reactions
  UDP-glucose + DIMBOA <=> UDP + DIMBOA-glucoside (R04579, EC 2.4.1.202)
  S-Adenosyl-L-methionine + TRIBOA-glucoside <=> S-Adenosyl-L-homocysteine + DIMBOA-glucoside (R08973, EC 2.1.1.241)
  DIMBOA-glucoside + H2O <=> DIMBOA + D-Glucose (R12208, EC 3.2.1.182)

Pathways
  Benzoxazinoid biosynthesis (map00402)
  Biosynthesis of various plant secondary metabolites (map00999)
  Metabolic pathways (map01100)
  Biosynthesis of secondary metabolites (map01110)

Modules
  Benzoxazinoid biosynthesis, indoleglycerol phosphate => DIMBOA-glucoside (M00952)

Classification
  Secondary metabolites in pathway maps [br08011.html] > Biosynthetic pathways and modules of secondary metabolites

Cross-references
  PubChem: 7392
  ChEBI: 16603
  KNApSAcK: C00001538
  J-GLOBAL: J632.914D
